bile acid biosynthesis, neutral pathway

Organisms with evidence: Homo sapiens, Mus musculus, Oryctolagus cuniculus, Rattus norvegicus
Source: MetaCyc
The source copy stores no step order; order and directions below are inferred from shared metabolites.

Identifier: PWY-6061
Synonyms: bile acid biosynthesis (classic pathway)
Pathway class: Sterol Biosynthesis
Expected taxonomic range: Vertebrata
Key reactions: cholesterol 7alpha-hydroxylase
References: PMID 9538213, 11964182, 9215542, 15769750, 11673457, 18538142, 11969205, 624713, 11146090, 17346171, 6736016, 2848026, 3746130, 12543708, 18815433, 9307041, 3459552, 9390170

Summary:
General Background

The biosynthesis of bile acids is a major route of cholesterol catabolism. It converts the hydrophobic, insoluble cholesterol molecule into soluble bile acids. Accumulation of excess cholesterol has been shown to be a risk factor for several diseases, notably atherosclerosis. Expression of the enzymes involved in bile acid biosynthesis is highly regulated by transcription factors to ensure their availability during changing metabolic conditions. Inherited mutations in some of these enzymes result in a variety of severe metabolic disorders.

The structures of bile acids vary, as do their proportions in different species. In the liver, the primary bile acids are conjugated with glycine or taurine before secretion into the bile. Further conversion into secondary bile acids such as deoxycholate, or lithocholate occurs through the action of microbial enzymes in the gut.

Four pathways for bile acid biosynthesis have been described. The neutral (classic) pathway begins with hydroxylation at the 7α ring position of cholesterol (EC 1.14.13.17). The acidic (alternate) pathway begins with 27-hydroxylation of the cholesterol side chain (EC 1.14.13.15). The 24-hydroxylase (EC 1.14.13.98) and 25-hydroxylase EC 1.14.99.38) pathways begin with these respective side chain hydroxylations. The three side chain hydroxylations are followed by 7α hydroxylation (via EC 1.14.13.99 or EC 1.14.13.100). Hydroxylation at the 7α position is a characteristic of bile acids. All but one of these reactions are catalyzed by enzymes of the cytochrome P450 family.

The acidic, 24-hydroxylase and 25-hydroxylase pathways have only been partly illustrated in the literature (later reaction steps were omitted). It should also be noted that the exact order of reactions in all of the bile acid biosynthetic pathways remains unclear because many of the intermediates are substrates for more than one biosynthetic enzyme. In addition, the relative contributions of the different pathways may vary by species, age and physiological condition (in [PMID 17346171]). The neutral pathway is considered the quantitatively most important pathway in humans. The acidic pathway leads mainly to chenodeoxycholate and may be more important in rats. The 24- and 25-hydroxylase pathways are considered minor pathways. Reviewed extensively in [PMID 12543708, 17346171, 18815433, 11969205].

About This Pathway

This pathway shows the neutral (classic) pathway for the biosynthesis of two possible bile acid conjugates of cholate and chenodeoxycholate. It is represented here essentially as shown in [PMID 12543708] and as shown in part in [PMID 17346171] and [PMID 15769750]. The pathway is initiated by hydroxylation at the 7α position of the cholesterol ring structure, followed by reactions that further modify the cholesterol rings, oxidize and shorten the side chain, and conjugate the bile acid with an amino acid to increase solubility. Free cholate may result from regulated action of peroxisomal coenzyme A thioesterase 2 on choloyl-CoA, although the biological consequences of changes in the ratio of free and conjugated forms are not understood. More than 98% of bile acids excreted from the liver are conjugated (in [PMID 12543708]). Humans and rats produce both glycocholate and taurocholate. Mice produce taurocholate due to difference in substrate specificity of their conjugating enzyme ( [PMID 9215542, 11673457] and reviewed in [PMID 12543708]).

The enzymes in the pathway are found in multiple subcellular locations including the endoplasmic reticulum, cytosol, mitochondrion and peroxisome (as indicated on the enzyme display pages). These enzymes also function in steroid metabolism, very long chain fatty acid metabolism and vitamin D biosynthesis. Reviewed in [PMID 12543708, 17346171, 18815433, 11969205]. Oxysterols produced during bile acid biosynthesis also function in cholesterol homeostasis (reviewed in [PMID 17346171].

A branch point after the second reaction at 7α-hydroxycholest-4-en-3-one leads to a similar biosynthesis of chenodeoxycholate derivatives in most mammalian species. This branch lacks the 7α-hydroxycholest-4-en-3-one 12α-hydroxylase step (as illustrated in [PMID 12543708, 17346171]). Cholate differs from chenodeoxycholate by the presence of a hydroxyl group at the 12α position. The relevant enzymes in the pathway shown here are also active on the corresponding dihydroxy substrates that lead to chenodeoxycholate derivatives [PMID 6736016, 3459552, 2848026, 9390170, 9307041, 18538142, 11146090, 9538213, 624713, 3746130]. Other bile acids (and their derivatives) such as muricholate, ursodeoxycholate and hyodeoxycholate are also produced by mouse, bear and pig, respectively (in [PMID 12543708]).

Reaction steps:
1. cholesterol + a reduced [NADPH-hemoprotein reductase] + oxygen => 7α-hydroxycholesterol + an oxidized [NADPH-hemoprotein reductase] + H2O (EC 1.14.14.23; CHOLESTEROL-7-ALPHA-MONOOXYGENASE-RXN)
   enzyme: cholesterol 7α-hydroxylase [Rattus norvegicus], encoded by Cyp7a1 (P18125); inhibited by 7-ketocholesterol (competitive), carbon monoxide, disulfiram, iodoacetamide; located in endoplasmic reticulum membrane
   enzyme: cholesterol 7α-monooxygenase [Homo sapiens], encoded by CYP7A1 (P22680); located in membrane, endoplasmic reticulum
2. 7α-hydroxycholesterol + NAD+ => 7α-hydroxycholest-4-en-3-one + NADH + H+ (EC 1.1.1.181; 1.1.1.181-RXN)
   enzyme: cholest-5-ene-3β,7α-diol 3β-dehydrogenase, gene not recorded (protein 3β-hydroxy-Δ5-C27 steroid oxidoreductase)
   enzyme: cholest-5-ene-3beta,7alpha-diol 3beta-dehydrogenase [Mus musculus], encoded by Hsd3b7; located in endoplasmic reticulum membrane
3. 7α-hydroxycholest-4-en-3-one + a reduced [NADPH-hemoprotein reductase] + oxygen => 7α,12α-dihydroxycholest-4-en-3-one + an oxidized [NADPH-hemoprotein reductase] + H2O (EC 1.14.14.139; 1.14.13.95-RXN)
   enzyme: 7α-hydroxycholest-4-en-3-one 12α-hydroxylase [Oryctolagus cuniculus], encoded by CYP8B1 (O02766); located in endoplasmic reticulum membrane
4. 7α,12α-dihydroxycholest-4-en-3-one + NADPH + H+ => 7α,12α-dihydroxy-5β-cholestan-3-one + NADP+ (EC 1.3.1.3; RXN-9794)
   enzyme: 7α,12α-dihydroxycholest-4-en-3-one reductase [Rattus norvegicus], encoded by Akr1d1 (P31210); inhibited by p-chloromercuribenzoate; located in cytosol
5. 7α,12α-dihydroxy-5β-cholestan-3-one + NAD(P)H + H+ => 5β-cholestane-3α,7α,12α-triol + NAD(P)+ (EC 1.1.1.213; RXN-9796)
   enzyme: 7α, 12α-dihydroxy-5β-cholestan-3-one 3α-reductase [Rattus norvegicus], encoded by Akr1c9 (P23457); inhibited by p-chloromercuribenzoate; located in cytosol
6. 5β-cholestane-3α,7α,12α-triol + 2 reduced  adrenodoxin + 2 H+ + oxygen => (25R)-5β-cholestane-3α,7α,12α,26-tetraol + 2 oxidized adrenodoxin + H2O (EC 1.14.13.15; CHOLESTANETRIOL-26-MONOOXYGENASE-RXN)
   enzyme: cytochrome P450 27A1 [Rattus norvegicus], encoded by Cyp27a1 (P17178); located in mitochondrial inner membrane
7. (25R)-5β-cholestane-3α,7α,12α,26-tetraol + oxygen + 2 reduced  adrenodoxin + 2 H+ => (25R)-3α,7α,12α-trihydroxy-5β-cholestan-26-al + 2 H2O + 2 oxidized adrenodoxin (EC 1.1.1.161; CHOLESTANETETRAOL-26-DEHYDROGENASE-RXN)
   enzyme: cytochrome P450 27A1 [Rattus norvegicus], encoded by Cyp27a1 (P17178); located in mitochondrial inner membrane
8. (25R)-3α,7α,12α-trihydroxy-5β-cholestan-26-al + 2 reduced  adrenodoxin + oxygen + H+ => (25R)-3α,7α,12α-trihydroxy-5β-cholestan-26-oate + 2 oxidized adrenodoxin + H2O (EC 1.2.1.40; 1.2.1.40-RXN)
   enzyme: 3α,7α,12α-trihydroxycholestan-26-al 26-hydroxylase [Rattus norvegicus], encoded by Cyp27a1 (P17178); located in mitochondrial inner membrane
9. (25R)-3α,7α,12α-trihydroxy-5β-cholestan-26-oate + ATP + coenzyme A => (25R)-3α,7α,12α-trihydroxy-5β-cholestanoyl-CoA + AMP + diphosphate (EC 6.2.1.7; 6.2.1.29-RXN)
   enzyme: very long-chain acyl-CoA synthetase [Homo sapiens], encoded by SLC27A2 (O14975); located in peroxisomal membrane, endoplasmic reticulum, peroxisomal lumen
   enzyme: (25R)-3α,7α,12α-trihydroxy-5β-cholestanoyl-CoA ligase [Rattus norvegicus], encoded by Slc27a5 (Q9ES38); cofactors: Mg2+; inhibited by oleate, palmitoleate, lithocholate, cholate, deoxycholate, 3,7,12-trihydroxycoprostanate; located in endoplasmic reticulum membrane
10. (25R)-3α,7α,12α-trihydroxy-5β-cholestanoyl-CoA <=> (25S)-3α,7α,12α-trihydroxy-5β-cholestanoyl-CoA (EC 5.1.99.4; RXN-9797)
   enzyme: (25R)-3α,7α,12α-trihydroxy-5β-cholestanoyl-CoA racemase [Rattus norvegicus], encoded by Amacr (P70473); inhibited by 5,5'-dithio-bis-2-nitrobenzoate, Cu2+, diisopropyl fluorophosphate, Hg2+
   enzyme: alpha-methylacyl-CoA racemase [Homo sapiens], encoded by AMACR (Q9UHK6)
   enzyme: x racemase [Mycobacterium tuberculosis], encoded by mcr (Rv1143); located in cytosol
   enzyme: (25R)-3alpha,7alpha,12alpha-trihydroxy-5beta-cholestanoyl-CoA racemase [Homo sapiens], encoded by AMACR (Q96GH1); located in peroxisome, mitochondrion
11. (25S)-3α,7α,12α-trihydroxy-5β-cholestanoyl-CoA + an oxidized unknown electron carrier => (24E)-3α,7α,12α-trihydroxy-5β-cholest-24-enoyl-CoA + a reduced unknown electron carrier (EC 1.3.99.-; RXN-9798)
   enzyme: (25S)-3α,7α,12α-trihydroxy-5β-cholestanoyl-CoA dehydrogenase [Rattus norvegicus], encoded by Acox2 (P97562); cofactors: FAD
   enzyme: peroxisomal acyl-coenzyme A oxidase [Homo sapiens], encoded by ACOX2 (Q99424); cofactors: FAD; located in peroxisome
12. (24E)-3α,7α,12α-trihydroxy-5β-cholest-24-enoyl-CoA + H2O <=> (24R,25R)-3α,7α,12α,24-tetrahydroxy-5β-cholestanoyl CoA (EC 4.2.1.107; 4.2.1.107-RXN)
   enzyme: (24E)-3α,7α,12α-trihydroxy-5β-cholest-24-enoyl-CoA hydratase [Rattus norvegicus], encoded by Hsd17b4 (P97852)
13. (24R,25R)-3α,7α,12α,24-tetrahydroxy-5β-cholestanoyl CoA + NAD+ => H+ + 3α,7α,12α-trihydroxy-24-oxo-5-β-cholestanoyl CoA + NADH (EC 1.1.1.-; RXN-9799)
   enzyme: (24R,25R)-3α,7α,12α,24-tetrahydroxy-5β-cholestanoyl-CoA dehydrogenase [Rattus norvegicus], encoded by Hsd17b4 (P97852)
14. coenzyme A + 3α,7α,12α-trihydroxy-24-oxo-5-β-cholestanoyl CoA => choloyl-CoA + propanoyl-CoA (EC 2.3.1.176; 2.3.1.176-RXN)
   enzyme: choloyl-CoA:propanoyl-CoA C-acyltransferase [Rattus norvegicus], encoded by Scp2 (P11915); located in peroxisome
15. choloyl-CoA + glycine => H+ + glycocholate + coenzyme A (EC 2.3.1.65; GLYCINE-N-CHOLOYLTRANSFERASE-RXN)
   enzyme: choloyl-CoA glycine N-acyltransferase [Rattus norvegicus], encoded by Baat (Q63276); inhibited by 5,5'-dithio-bis-2-nitrobenzoate; located in peroxisome
16. choloyl-CoA + taurine => H+ + taurocholate + coenzyme A (EC 2.3.1.65; RXN-9800)
   enzyme: choloyl-CoA taurine N-acyltransferase [Rattus norvegicus], encoded by Baat (Q63276); located in peroxisome
   follows step 14
17. 7α-hydroxycholest-4-en-3-one + NADPH + H+ => 7α-hydroxy-5β-cholestan-3-one + NADP+ (EC 1.3.1.3; RXN-9840)
   enzyme: 7α-hydroxycholest-4-en-3-one reductase [Rattus norvegicus], encoded by Akr1d1 (P31210); located in cytosol
   follows step 2
18. 7α-hydroxy-5β-cholestan-3-one + NAD(P)H + H+ => 5β-cholestane-3α,7α-diol + NAD(P)+ (EC 1.1.1.213; RXN-9841)
   enzyme: 7α-hydroxy-5β-cholestan-3-one 3α-reductase [Rattus norvegicus], encoded by Akr1c9 (P23457); located in cytosol
19. 5β-cholestane-3α,7α-diol + 2 reduced  adrenodoxin + 2 H+ + oxygen => (25R)-5β-cholestane-3α,7α,26-triol + 2 oxidized adrenodoxin + H2O (EC 1.14.13.15; RXN-9842)
   enzyme: 5β-cholestane-3α,7α-diol 26-hydroxylase [Rattus norvegicus], encoded by Cyp27a1 (P17178); located in mitochondrial inner membrane
20. (25R)-5β-cholestane-3α,7α,26-triol + 2 reduced  adrenodoxin + 2 H+ + oxygen => (25R)-3α,7α-dihydroxy-5β-cholestan-26-al + 2 oxidized adrenodoxin + 2 H2O (EC 1.1.1.161; RXN-9843)
   enzyme: cytochrome P450 27A1 [Rattus norvegicus], encoded by Cyp27a1 (P17178); located in mitochondrial inner membrane
21. (25R)-3α,7α-dihydroxy-5β-cholestan-26-al + 2 reduced  adrenodoxin + oxygen + H+ => (25R)-3α,7α-dihydroxy-5-β-cholestanate + 2 oxidized adrenodoxin + H2O (EC 1.2.1.40; RXN-9844)
   enzyme: (25R)-3α,7α-dihydroxy-5β-cholestan-26-al 26-hydroxylase [Rattus norvegicus], encoded by Cyp27a1 (P17178); located in mitochondrial inner membrane
22. ATP + (25R)-3α,7α-dihydroxy-5-β-cholestanate + coenzyme A => AMP + diphosphate + (25R)-3α,7α-dihydroxy-5β-cholestanoyl-CoA (EC 6.2.1.28; 6.2.1.28-RXN)
   enzyme: (25R)-3α,7α-dihydroxy-5β-cholestanoyl-CoA ligase [Rattus norvegicus], encoded by Slc27a5 (Q9ES38); located in endoplasmic reticulum membrane
23. (25R)-3α,7α-dihydroxy-5β-cholestanoyl-CoA <=> (25S)-3α,7α-dihydroxy-5β-cholestanoyl-CoA (EC 5.1.99.4; RXN-9845)
   enzyme: (25R)-3α,7α-dihydroxy-5β-cholestanoyl-CoA racemase [Rattus norvegicus], encoded by Amacr (P70473)
   enzyme: x racemase [Mycobacterium tuberculosis], encoded by mcr (Rv1143); located in cytosol
   enzyme: alpha-methylacyl-CoA racemase [Homo sapiens], encoded by AMACR (Q9UHK6)
   enzyme: (25R)-3alpha,7alpha-dihydroxy-5beta-cholestanoyl-CoA racemase [Homo sapiens], encoded by AMACR (Q96GH1); located in peroxisome, mitochondrion
24. (25S)-3α,7α-dihydroxy-5β-cholestanoyl-CoA + an oxidized unknown electron carrier => (24E)-3α,7α-dihydroxy-5β-cholest-24-enoyl-CoA + a reduced unknown electron carrier (RXN-9846)
   enzyme: (25S)-3α,7α-dihydroxy-5β-cholestanoyl-CoA dehydrogenase [Rattus norvegicus], encoded by Acox2 (P97562)
25. (24E)-3α,7α-dihydroxy-5β-cholest-24-enoyl-CoA + H2O => (24R,25R)-3α,7α,24-trihydroxy-5β-cholestanoyl CoA (EC 4.2.1.107; RXN-9847)
   enzyme: (24E)-3α,7α-dihydroxy-5β-cholest-24-enoyl-CoA hydratase [Rattus norvegicus], encoded by Hsd17b4 (P97852)
26. (24R,25R)-3α,7α,24-trihydroxy-5β-cholestanoyl CoA + NAD+ => 3α,7α-dihydroxy-24-oxo-5β-cholestanoyl CoA + NADH + H+ (RXN-9848)
   enzyme: (24R,25R)-3α,7α,24-trihydroxy-5β-cholestanoyl-CoA dehydrogenase [Rattus norvegicus], encoded by Hsd17b4 (P97852)
27. 3α,7α-dihydroxy-24-oxo-5β-cholestanoyl CoA + coenzyme A => chenodeoxycholoyl-CoA + propanoyl-CoA (EC 2.3.1.176; RXN-9850)
   enzyme: chenodeoxycholoyl-CoA:propanoyl-CoA C-acyltransferase [Rattus norvegicus], encoded by Scp2 (P11915); located in peroxisome
28. chenodeoxycholoyl-CoA + glycine => H+ + glycochenodeoxycholate + coenzyme A (EC 2.3.1.65; RXN-9851)
   enzyme: chenodeoxycholoyl-CoA glycine N-acyltransferase [Rattus norvegicus], encoded by Baat (Q63276); located in peroxisome
29. chenodeoxycholoyl-CoA + taurine => H+ + taurochenodeoxycholate + coenzyme A (EC 2.3.1.65; RXN-9852)
   enzyme: chenodeoxycholoyl-CoA taurine N-acyltransferase [Rattus norvegicus], encoded by Baat (Q63276); located in peroxisome
   follows step 27

Genes (17): Cyp7a1, CYP7A1, Hsd3b7, CYP8B1, Akr1d1, Akr1c9, Cyp27a1, SLC27A2, Slc27a5, Amacr, AMACR, mcr, Acox2, ACOX2, Hsd17b4, Scp2, Baat
